PCSK9 (Homo sapiens): relations recorded in Comparative Toxicogenomics Database
This database curates links between chemicals and genes. Its gene-to-gene pairs are inferred by rule, often only because both genes are linked to the same chemical, so the cited papers may not show a direct effect.

PCSK9 has its expression controlled by ESR1 [PMID 32739470]; FOXO3 [PMID 32913121]; INS [PMID 28628672]; NOG [PMID 27188386]; PPARG.
PCSK9 has its state changed by ESR1 [PMID 32739470]; FASN [PMID 18723500, 32739470].
PCSK9 is affected by (+)-isolariciresinol [PMID 35755389]; (-)-epigallocatechin 3-gallate [PMID 32512070]; 1-chloro-2,4-dinitrobenzene; 17beta-estradiol [PMID 20106945, 21632981]; 2,2',5,5'-tetrachlorobiphenyl [PMID 36804509]; 2,3,7,8-tetrachlorodibenzodioxine [PMID 20106945, 21632981, 26238291, 29704546]; 2-(2-amino-3-methoxyphenyl)chromen-4-one [PMID 22593575]; 3-isobutyl-1-methyl-7H-xanthine [PMID 28628672]; 4,4'-sulfonyldiphenol [PMID 31601247]; Arsenic Trioxide [PMID 26705709]; CGP 52608 [PMID 28238834]; CH-223191 [PMID 29704546]; Copper [PMID 20971185]; Ganoderic acid A [PMID 29852127]; L-ascorbic acid [PMID 32913121]; N(alpha)-methyl-L-tryptophan [PMID 22595364, 31054353]; N-Nitrosopyrrolidine [PMID 32234424]; O-methyleugenol [PMID 32234424]; Resveratrol [PMID 22153697]; Silver [PMID 26014281]; U0126 [PMID 22593575]; Yessotoxin [PMID 30679557]; aflatoxin B1 [PMID 20106945, 21632981, 21641981, 27153756, 30157460, 32234424]; amiodarone [PMID 19774075]; avobenzone [PMID 31016361].
PCSK9 is affected by belinostat [PMID 27188386]; benzo[a]pyrene [PMID 19770486, 20106945, 21632981, 21871943, 26238291, 27901495 and 2 more]; bezafibrate [PMID 21411093]; bis(2-ethylhexyl) phthalate [PMID 31163220]; bisphenol A [PMID 28628672, 30903817, 32145629]; butan-1-ol [PMID 29432896]; caffeine [PMID 35688186]; carbamazepine [PMID 21123845]; cobalt dichloride [PMID 22079246]; copper(II) sulfate [PMID 19549813]; cyclosporin A [PMID 20106945, 21632981, 25562108, 27989131]; dexamethasone [PMID 28628672]; dorsomorphin [PMID 27188386]; ezetimibe [PMID 17980884]; fatty acid [PMID 32739470]; fenofibrate [PMID 21411093]; fulvestrant [PMID 31601247]; gemcitabine [PMID 17039268]; indometacin [PMID 28628672]; mercury dibromide [PMID 26272509, 27188386]; methylarsonous acid [PMID 23487506]; methylmercury chloride [PMID 28001369]; p-chloromercuribenzoic acid [PMID 26272509, 27188386]; paracetamol [PMID 21420995, 29067470, 32479839]; perfluorononanoic acid [PMID 32588087].
PCSK9 is affected by perfluorooctanoic acid [PMID 26879310]; phenylmercury acetate [PMID 26272509, 27188386]; pioglitazone [PMID 22593575]; quercetin [PMID 21632981]; silicon dioxide [PMID 25895662]; simvastatin [PMID 17980884]; sulindac sulfide [PMID 16184548]; torkinib [PMID 30679557]; trichostatin A [PMID 24935251]; tris(2-butoxyethyl) phosphate [PMID 29024780]; troglitazone [PMID 25572481]; valproic acid [PMID 17292431, 23179753, 25979313, 26272509, 27188386, 28001369]; zoledronic acid [PMID 24714768].
PCSK9 is in a complex with RORA.